dTDP-4-amino-4,6-dideoxy-D-galactose
KEGG compound C04346
Also called: dTDP-4-amino-4,6-dideoxy-alpha-D-galactose

Properties:
  Formula: C16H27N3O14P2
  Exact mass: 547.0968
  Mol weight: 547.34

Reactions:
  dTDP-4-amino-4,6-dideoxy-D-galactose + 2-Oxoglutarate <=> dTDP-4-oxo-6-deoxy-D-glucose + L-Glutamate (R04438, EC 2.6.1.59)
  Acetyl-CoA + dTDP-4-amino-4,6-dideoxy-D-galactose <=> CoA + dTDP-4-acetamido-4,6-dideoxy-alpha-D-galactose (R10142, EC 2.3.1.210)

Pathways:
  O-Antigen nucleotide sugar biosynthesis (map00541)
  Metabolic pathways (map01100)
  Biosynthesis of nucleotide sugars (map01250)

Modules:
  dTDP-D-Fuc4NAc biosynthesis, Glc-1P => dTDP-D-Fuc4NAc (M01025)

Classification:
  Nucleotide sugars [br08020.html] > Monosaccharides vs nucleotides

Cross-references:
  PubChem: 6995
  ChEBI: 68516
  J-GLOBAL: J2.750.196F
